MNXR137367: Transport of sorbose, extracellular

Reaction: keto-D-sorbose (MNXM5703) [side 1] = keto-D-sorbose (MNXM5703) [side 2]
Mass and charge balanced. Transport between compartments.
Compounds:
- keto-D-sorbose (MNXM5703; chebi:13022), C6H12O6, charge 0, SMILES O=C(CO)[C@H](O)[C@@H](O)[C@H](O)CO

The same reaction in each source database:
- ModelSEED rxn13125 (Transport of sorbose, extracellular; U157): Sorbose [outside] = Sorbose [inside]
